Gene transcription pattern related to the TLR signaling pathway in white adipose tissue
Luteolin Targets the Toll-Like Receptor Signaling Pathway in Prevention of Hepatic and Adipocyte Fibrosis and Insulin Resistance in Diet-Induced Obese Mice. Eun-Young Kwon, et al. Nutrients. 2018 Oct;10(10):1415. PMC6213163, F5

Gene transcription pattern related to the TLR signaling pathway in white adipose tissue. Symbols in red were up-regulated while those in green were down-regulated. (A) Gene expression levels altered by the HFD. (B) Gene expression levels altered by luteolin treatment.

Automatic matches of the figure's words to Homo sapiens gene names (unchecked): MICE, TOLLIP, TIRAP, IL6, CD14, TAB2, TRAF6, CPO, TLR9, IRF3, TLR3, RAC1, TNF, TLR6, TLR2, FADD, LBP, CD40, IRAK4, CTSK, TOE1, PDC, 100187907
